Purine catabolism in Homo sapiens
Subsystem of Recon3D, a genome-scale metabolic model of Homo sapiens. It holds 34 reactions and 30 genes.

1. 5'-nucleotidase (GMP), lysosome (NTD9l), EC 3.1.3.5
   GMP + H2O -> Guanosine + Phosphate  (lysosome)
   Genes: ACP2 or ACP3 or ACP6 or ACP5
   Rhea 27715, 27716; KEGG R01227; MetaNetX MNXR100381

2. Pyrophosphate phosphohydrolase EC:3.6.1.1 (r0009)
   H2O + Diphosphate -> H+ + 2 Phosphate  (peroxisome/glyoxysome)
   Genes: LHPP or PPA2 or PPA1
   Rhea 24577, 24576; KEGG R00004; MetaNetX MNXR100808

3. Nucleoside diphosphatase  ADP (NDP1), EC 3.6.1.5, 3.1.3.2, 3.6.1.9, 3.6.1.53, 3.6.1.15
   ADP + H2O -> AMP + H+ + Phosphate  (cytosol)
   Genes: ENTPD1 or ENTPD3 or ENTPD8
   KEGG R00122; MetaNetX MNXR96129

4. Nucleoside triphosphate pyrophosphorylase (gtp) (NTPP2), EC 3.6.1.8, 3.6.1.-, 3.6.1.9
   GTP + H2O -> GMP + H+ + Diphosphate  (cytosol)
   Genes: ITPA
   Rhea 29391, 29392; KEGG R00426; MetaNetX MNXR102052

5. GMP reductase (GMPR), EC 1.7.1.7
   GMP + 2 H+ + NADPH <-> IMP + NADP+ + Ammonium  (cytosol)
   Genes: GMPR2 or GMPR
   Rhea 17186, 17188; KEGG R01134; MetaNetX MNXR100382

6. 5'-nucleotidase (IMP) (NTD11), EC 3.1.3.5, 3.1.3.99
   H2O + IMP -> Inosine + Phosphate  (cytosol)
   Genes: NT5C2 or NT5C1B or NT5C1B or NT5C1A or NT5C3A or NT5E
   Rhea 27721, 27718; KEGG R01126; MetaNetX MNXR102030

7. Purine-nucleoside phosphorylase (Inosine) (PUNP5), EC 2.4.2.15, 2.4.2.1
   Inosine + Phosphate <-> Hypoxanthine + Alpha-D-Ribose 1-phosphate  (cytosol)
   Genes: PNP
   Rhea 27649, 27647; KEGG R01863; MetaNetX MNXR103347

8. Purine-nucleoside phosphorylase (Deoxyinosine) (PUNP6), EC 2.4.2.1, 2.4.2.4
   Deoxyinosine + Phosphate <-> 2-Deoxy-D-ribose 1-phosphate + Hypoxanthine  (cytosol)
   Genes: PNP
   Rhea 27750, 27751; KEGG R02748; MetaNetX MNXR103348

9. Purine-nucleoside phosphorylase (Deoxyadenosine) (PUNP2), EC 2.4.2.1
   Deoxyadenosine + Phosphate <-> 2-Deoxy-D-ribose 1-phosphate + Adenine  (cytosol)
   Genes: PNP
   Rhea 27743, 27742; KEGG R02557; MetaNetX MNXR103344

10. Purine-nucleoside phosphorylase (Deoxyguanosine) (PUNP4), EC 2.4.2.1, 2.4.2.4
   Deoxyguanosine + Phosphate <-> 2-Deoxy-D-ribose 1-phosphate + Guanine  (cytosol)
   Genes: PNP
   Rhea 27741, 27738; KEGG R01969; MetaNetX MNXR103346

11. Purine-nucleoside phosphorylase (Guanosine) (PUNP3), EC 2.4.2.15, 2.4.2.1
   Guanosine + Phosphate <-> Guanine + Alpha-D-Ribose 1-phosphate  (cytosol)
   Genes: PNP
   Rhea 13236, 13234; KEGG R02147; MetaNetX MNXR103345

12. Guanine deaminase (GUAD), EC 3.5.4.3
   Guanine + H2O + H+ -> Ammonium + Xanthine  (cytosol)
   Genes: GDA
   Rhea 14665, 14667; KEGG R01676; MetaNetX MNXR100464

13. Xanthine dehydrogenase (XAND), EC 1.17.1.4
   H2O + NAD+ + Xanthine -> H+ + NADH + Urate  (cytosol)
   Genes: XDH
   Rhea 16669, 16670; KEGG R02103; MetaNetX MNXR105225

14. Peroxidase (RE2888C_1)
   Hydrogen peroxide + Urate <-> Alloxan + 2 H+ + Urea  (cytosol)
   Genes: TPO or PRDX6

15. HMR 6607 (HMR_6607)
   Urate Radical + H2O <-> Hydroxide ion + Urate  (cytosol)

16. Urate:Oxygen Oxidoreductase (HMR_6611)
   H2O + O2 + Urate <-> 5-Hydroxyisourate + Hydrogen peroxide  (cytosol)

17. RE3352C
   5-Hydroxyisourate + H2O <-> Allantoin + CO2  (cytosol)

18. Xanthine  oxidase (XAO), EC 1.17.3.2
   H2O + O2 + Xanthine -> Hydrogen peroxide + Urate  (cytosol)
   Genes: XDH
   Rhea 21132, 21133; KEGG R02107; MetaNetX MNXR105228

19. Adenine deaminase (ADD), EC 3.5.4.2
   Adenine + H2O + H+ -> Hypoxanthine + Ammonium  (cytosol)
   Rhea 23690, 23689; KEGG R01244; MetaNetX MNXR95443

20. Facilitated diffusion (r0809)
   Adenosine [cytosol] + Inosine [extracellular space] <-> Adenosine [extracellular space] + Inosine [cytosol]
   MetaNetX MNXR105392

21. Adenosine deaminase, extracellular (ADAe), EC 3.5.4.4
   Adenosine + H2O + H+ -> Inosine + Ammonium  (extracellular space)
   Genes: ADA
   Rhea 24411, 24408; KEGG R01560; MetaNetX MNXR95432

22. ITP Diphosphohydrolase (ITPH2)
   H2O + ITP <-> H+ + IDP + Phosphate  (extracellular space)
   Genes: ENTPD1 or ENTPD3 or ENTPD8

23. Mitochondrial Carrier (MC) TCDB:2.A.29.20.1 (r0812)
   AMP [peroxisome/glyoxysome] + ATP [cytosol] <-> AMP [cytosol] + ATP [peroxisome/glyoxysome]
   Genes: SLC25A17
   MetaNetX MNXR96124

24. Postulated Transport Reaction (r0859)
   ADP [lysosome] + ATP [cytosol] -> ADP [cytosol] + ATP [lysosome]

25. RE2605C
   Urate Radical + L-Ascorbate -> Monodehydroascorbate + Urate  (cytosol)

26. Adenosine deaminase (ADA), EC 3.5.4.4
   Adenosine + H2O + H+ -> Inosine + Ammonium  (cytosol)
   Genes: ADA
   Rhea 24411, 24408; KEGG R01560; MetaNetX MNXR95432

27. 5'-nucleotidase (AMP), lysosome (NTD7l), EC 3.1.3.5
   AMP + H2O -> Adenosine + Phosphate  (lysosome)
   Genes: ACP2 or ACP3 or ACP6 or ACP5
   Rhea 29376, 29378; KEGG R00183; MetaNetX MNXR102037

28. Xanthine oxidase (XAO2x), EC 1.17.3.2
   H2O + Hypoxanthine + O2 -> Hydrogen peroxide + Xanthine  (peroxisome/glyoxysome)
   Genes: XDH
   KEGG R01769; MetaNetX MNXR105229

29. Xanthine  oxidase,peroxisomal (XAOx), EC 1.17.3.2
   H2O + O2 + Xanthine -> Hydrogen peroxide + Urate  (peroxisome/glyoxysome)
   Genes: XDH
   Rhea 21132, 21133; KEGG R02107; MetaNetX MNXR105228

30. Xanthine dehydrogenase, peroxisomal (XANDp), EC 1.17.1.4
   H2O + NAD+ + Xanthine -> H+ + NADH + Urate  (peroxisome/glyoxysome)
   Genes: XDH
   Rhea 16669, 16670; KEGG R02103; MetaNetX MNXR105225

31. Adenosine 5-monophosphate phosphohydrolase Purine metabolism EC:3.1.3.5 (r0047)
   AMP + H2O -> Adenosine + Phosphate  (mitochondria)
   Genes: NT5C2 or NT5C1A or NT5C3A or NT5C or NT5E or NT5C1B or NT5M or NT5C1B-RDH14
   Rhea 29376, 29378; KEGG R00183; MetaNetX MNXR102037

32. AMP:pyrophosphate phosphoribosyltransferase Purine metabolism EC:2.4.2.7 (r0051), EC 2.4.2.8
   AMP + Diphosphate <-> Adenine + 5-Phospho-alpha-D-ribose 1-diphosphate  (extracellular space)
   Genes: HPRT1 and APRT
   Rhea 16610, 16612; KEGG R00190; MetaNetX MNXR95482

33. Facilitated diffusion (r0853)
   ATP [cytosol] + Phosphate [mitochondria] -> ATP [mitochondria] + Phosphate [cytosol]
   MetaNetX MNXR105401

34. Utilized transport (r0860), EC 2.7.4.6
   ADP [cytosol] + ATP [peroxisome/glyoxysome] <-> ADP [peroxisome/glyoxysome] + ATP [cytosol]
   Rhea 34999, 35000; KEGG R00124; MetaNetX MNXR96123

Genes: ACP2, ACP3, ACP6, ACP5, XDH, LHPP, PPA2, PPA1, ENTPD1, ENTPD3, ENTPD8, ITPA, GMPR2, GMPR, SLC25A17, TPO, PRDX6, PNP, ADA, NT5C2, NT5C1B, NT5C1A, NT5C3A, NT5E, GDA, NT5C, NT5M, NT5C1B-RDH14, HPRT1, APRT